Working model of how the glucose dual-affinity transport system functions in glucose transport, signaling, and CCR
Identification and characterization of the glucose dual-affinity transport system in Neurospora crassa: pleiotropic roles in nutrient transport, signaling, and carbon catabolite repression. Bang Wang, et al. Biotechnol Biofuels. 2017;10:17. PMC5244594, F12

Working model of how the glucose dual-affinity transport system functions in glucose transport, signaling, and CCR. Under high levels of glucose, N. crassa predominantly uses the low-affinity, but high-capacity GLT-1 protein for nutrient assimilation. Adequate glucose stimulates CRE-1-mediated CCR to repress cellulase expression for non-preferred carbon (e.g., plant cell walls) utilization, whereas the cAMP-PKA pathway is induced for vegetative growth. When external glucose is depleted or limited, however, HGT-1/-2 are rapidly derepressed by the lifting of CCR and transport the limited external glucose. This process synergistically downregulates the cAMP-PKA pathway via one or more mechanisms to decrease cAMP levels and pkac-2 expression, thus leading to attenuated glycolytic activity. Constant exposure of cells to glucose-limited conditions leads to sexual sporulation for survival, thereby also resulting in downregulation of clr-1/2 and cellulase expression, and reactivation of CCR on cellulose. Whether cAMP-PKA can regulate CRE-1 and/or CLR-1/-2 directly or through downstream transcriptional factors to function in plant cell wall deconstruction requires further investigation

Possible Homo sapiens genes, matched automatically to the figure's text: 108348016, GIT1, CIRSR
